3'-phosphoadenylyl sulfate(in) + adenosine 3',5'-bisphosphate(out) = 3'-phosphoadenylyl sulfate(out) + adenosine 3',5'-bisphosphate(in)
Rhea reaction RHEA:76063

Left side:
- 3'-phosphoadenylyl sulfate [3'-phosphonato-5'-adenylyl sulfate(4−)] (inside): CHEBI:58339; formula C10H11N5O13P2S, charge -4; SMILES Nc1ncnc2c1ncn2[C@@H]1O[C@H](COP(=O)([O-])OS(=O)(=O)[O-])[C@@H](OP(=O)([O-])[O-])[C@H]1O
- adenosine 3',5'-bisphosphate [adenosine 3',5'-bismonophosphate(4−)] (outside): CHEBI:58343; formula C10H11N5O10P2, charge -4; SMILES Nc1ncnc2c1ncn2[C@@H]1O[C@H](COP(=O)([O-])[O-])[C@@H](OP(=O)([O-])[O-])[C@H]1O
Right side:
- 3'-phosphoadenylyl sulfate [3'-phosphonato-5'-adenylyl sulfate(4−)] (outside): CHEBI:58339; formula C10H11N5O13P2S, charge -4; SMILES Nc1ncnc2c1ncn2[C@@H]1O[C@H](COP(=O)([O-])OS(=O)(=O)[O-])[C@@H](OP(=O)([O-])[O-])[C@H]1O
- adenosine 3',5'-bisphosphate [adenosine 3',5'-bismonophosphate(4−)] (inside): CHEBI:58343; formula C10H11N5O10P2, charge -4; SMILES Nc1ncnc2c1ncn2[C@@H]1O[C@H](COP(=O)([O-])[O-])[C@@H](OP(=O)([O-])[O-])[C@H]1O
Reaction SMILES (left to right): NC1=NC=NC2=C1N=CN2[C@@H]1O[C@H](COP(=O)([O-])OS(=O)(=O)[O-])[C@@H](OP(=O)([O-])[O-])[C@H]1O.NC1=NC=NC2=C1N=CN2[C@@H]1O[C@H](COP(=O)([O-])[O-])[C@@H](OP(=O)([O-])[O-])[C@H]1O>>NC1=NC=NC2=C1N=CN2[C@@H]1O[C@H](COP(=O)([O-])OS(=O)(=O)[O-])[C@@H](OP(=O)([O-])[O-])[C@H]1O.NC1=NC=NC2=C1N=CN2[C@@H]1O[C@H](COP(=O)([O-])[O-])[C@@H](OP(=O)([O-])[O-])[C@H]1O
Status: approved, transport across a membrane, chemically balanced.
Cross-references: Reactome R-HSA-741449.4

Enzymes curated in Swiss-Prot (7 proteins, 4 organisms):
- Dictyostelium discoideum (Social amoeba): slc35b2, Adenosine 3'-phospho 5'-phosphosulfate transporter 1 (Q55DM5; by similarity)
- Homo sapiens (Human): SLC35B2, Adenosine 3'-phospho 5'-phosphosulfate transporter 1 (Q8TB61; curator inference; PMID:12716889); SLC35B3, Adenosine 3'-phospho 5'-phosphosulfate transporter 2 (Q9H1N7; curator inference; PMID:16492677)
- Mus musculus (Mouse): Slc35b2, Adenosine 3'-phospho 5'-phosphosulfate transporter 1 (Q91ZN5; by similarity); Slc35b3, Adenosine 3'-phospho 5'-phosphosulfate transporter 2 (Q922Q5; by similarity)
- Pongo abelii (Sumatran orangutan) (Pongo pygmaeus abelii): SLC35B3, Adenosine 3'-phospho 5'-phosphosulfate transporter 2 (Q5R831; by similarity); SLC35B2, Adenosine 3'-phospho 5'-phosphosulfate transporter 1 (Q5R9A1; by similarity)

Literature: PMID:12716889, PMID:8619988
